RPS6KC1: innate immunity interactions
Curated in InnateDB. Organism: Homo sapiens.

RPS6KC1 interacts with POLR2F (transcriptional regulation; RPS6KC1 dna). chromatin immunoprecipitation assay, lymphocyte, Burkitt lymphoma cell line, PMID 23994473